CBLIF deficiency
KEGG variant 2694v1, Homo sapiens
Type: Loss of function
Gene: CBLIF  cobalamin binding intrinsic factor precursor

[Variations]
mutations; OmimVar: 609342

[Networks]
Cobalamin transport and metabolism (nt06538)

[Diseases]
Vitamin B12 deficiency anaemia (H01277)

[References]
Gordon MM et al. A genetic polymorphism in the coding region of the gastric intrinsic factor gene (GIF) is associated with congenital intrinsic factor deficiency. Hum Mutat 23:85-91 (2004) PMID:14695536
